Organism: Homo sapiens

Regulation collected from pathway and interaction resources:
ATR (Serine/threonine-protein kinase ATR) acts on [this gene product] [SPIKE; PMID 17478428]
CREB1 (Cyclic AMP-responsive element-binding protein 1) activates [this gene product] [SPIKE; PMID 20864035]
AR (Androgen receptor) regulates transcription of [this gene product] [HTRIdb; PMID 20610535]
FOXP3 (Forkhead box protein P3) regulates transcription of [this gene product] [HTRIdb; PMID 20554955]
Binding partners, no direction known: EWSR1 [HPRD, SPIKE; PMID 16189514, 16713569]; IL36RN [HINT, HPRD, SPIKE; PMID 33961781, 16189514]; LDB1 [HINT, HPRD, IntAct, SPIKE; PMID 31892537, 33961781, 16189514, 16713569]

Intercellular roles and location: intracellular

Target: SSBP2
Identifier: P81877
Protein name: Single-stranded DNA-binding protein 2